ferrous sulfate
Caenorhabditis elegans, Comparative Toxicogenomics Database, MeSH C020748

Effects on cell and tissue processes:
- ferrostatin-1 inhibits the reaction [[ferrous sulfate results in increased abundance of Iron] which results in increased positive regulation of ferroptosis], in Dopaminergic Neurons (PMID 38754108)
- [ferrous sulfate results in increased abundance of Iron] which results in increased positive regulation of ferroptosis, in Dopaminergic Neurons (PMID 38754108)
